Hidden cross talk between bone and tissues through bone turnover
The hidden cross talk between bone and tissues through bone turnover. María Luisa González-Casaus. Adv Lab Med. 2024 Mar;5(1):24-34. PMC11019897, F2

Wnt/catenin signalling and inhibition by sclerostin. Activation of the LRP5/6 receptor by Wnt ligands reduces β-catenin phosphorylation. This actions enables β-catenin translocation into the nucleus, where it displaces repressors, activates the transcription TCF/LEF complex and initiates pro-osteogenic gene transcription (including Cbfa-1β) [], which stimulate osteoblast differentiation. (B) Inhibition of this signalling pathway is elicited by sclerostin via the LRP4 receptor, which “sequesters” this osteocytic protein to facilitate interaction with LRP5/6 and prevent its activation by Wnt ligands. When inhibited, β-catenin phosphorylates and degrades in the proteosome via ubiquitination, thereby preventing gene transcription. Designed using Bio-render.com.

Possible Homo sapiens genes, matched automatically to the figure's text: WNT1, WNT2, WNT2B, WNT3, WNT3A, WNT4, WNT6, WNT7A, WNT7B, WNT8A, WNT8B, WNT9A, WNT9B, WNT10A, WNT10B, WNT11, WNT16, WNT5A, WNT5B, RPSA, LRP1, PTPRA, MVP, LRP5, FZD1, FZD10, FZD2, FZD3, FZD4, FZD5, FZD6, FZD7, FZD8, FZD9, CTNNB1, HNF4A
